Protein: ALDH1L2 (aldehyde dehydrogenase 1 family member L2)
Species: Homo sapiens
Database: PhosphoSitePlus regulatory sites
Protein type: EC 1.5.1.6; Oxidoreductase
UniProt: Q3SY69

Modified sites with a known effect (1):
- K70 acetylation: PLALAAEkDGTPVFK | domain Formyl_trans_N | function: enzymatic activity, inhibited | process: cell growth, inhibited; apoptosis, induced | note: disturbs cellular redox balance, sensitizes cancer cells to 5-Fu treatment | PMID 37507016
